Organism: Clostridium beijerinckii (strain ATCC 51743 / NCIMB 8052) (Clostridium acetobutylicum)

Sub-pathway: biotin from 7,8-diaminononanoate
Step 2 of 2: Biotin synthase, gene bioB (Cbei_1914), UniProt A6LUQ4, EC 2.8.1.6
  (4R,5S)-dethiobiotin + (sulfur carrier)-SH + 2 reduced [2Fe-2S]-[ferredoxin] + 2 S-adenosyl-L-methionine = (sulfur carrier)-H + biotin + 2 5'-deoxyadenosine + 2 L-methionine + 2 oxidized [2Fe-2S]-[ferredoxin] [RHEA:22060]
  Cofactors: [4Fe-4S] cluster, [2Fe-2S] cluster
  Evidence for the pathway: by sequence model

Pathway: biotin biosynthesis (cofactor biosynthesis) in Clostridium beijerinckii (strain ATCC 51743 / NCIMB 8052) (Clostridium acetobutylicum).
